MNXR151469: R total 2 position exchange

Reaction: R total 2 position [side 1] = R total 2 position [side 2]
Mass and charge balanced. Transport between compartments.

The same reaction in each source database:
- BiGG EX_Rtotal2_e (R total 2 position exchange): R total 2 position [model boundary] = R total 2 position [extracellular]
- BiGG RTOTAL2t (RTOTAL2 transport): R total 2 position [cytosol] = R total 2 position [extracellular]
